aflatoxins B2 and G2 biosynthesis

Organisms with evidence: Aspergillus parasiticus
Source: MetaCyc
The source copy stores no step order; order and directions below are inferred from shared metabolites.

Reactions in order:
1. versicolorin B => dihydrodemethylsterigmatocystin (RXN-9499)
   no enzyme is linked to this step in the database
2. S-adenosyl-L-methionine + dihydrodemethylsterigmatocystin => H+ + dihydrosterigmatocystin + S-adenosyl-L-homocysteine (EC 2.1.1.109; RXN-9500)
   enzyme: dihydrodemethylsterigmatocystin O-methyltransferase [Aspergillus parasiticus], encoded by dmtA (P875_00052999-2); located in cytosol
3. S-adenosyl-L-methionine + dihydrosterigmatocystin => H+ + 8-O-methyldihydrosterigmatocystin + S-adenosyl-L-homocysteine (EC 2.1.1.110; RXN-9501)
   enzyme: dihydrosterigmatocystin O-methyltransferase [Aspergillus parasiticus], encoded by omtA (P875_00052999-1)
4. 8-O-methyldihydrosterigmatocystin + 2 reduced [NADPH-hemoprotein reductase] + 2 oxygen => aflatoxin B2 + 2 oxidized [NADPH-hemoprotein reductase] + H2O + CO2 + methanol (EC 1.14.14.117; RXN-9502)
   enzyme: dihydro-O-methylsterigmatocystin monooxygenase [Aspergillus parasiticus], encoded by ordA (P875_00052985)
5. 8-O-methyldihydrosterigmatocystin => aflatoxin G2 (RXN-9503)
   no enzyme is linked to this step in the database
   follows step 3

Genes (3): dmtA, omtA, ordA

Identifier: PWY-5960
Pathway class: Toxin Biosynthesis
Part of: superpathway of aflatoxin biosynthesis
Expected taxonomic range: Fungi
